Pathway figure: Hippo in Gastric Cancer: From Signalling to Therapy
Paper: Hippo in Gastric Cancer: From Signalling to Therapy. Lornella Seeneevassen, et al. Cancers (Basel). 2022 May;14(9):2282. PMC9105983, F1
Candidate Homo sapiens genes, from OCR of the figure and alias matching: YAP1, LATS1, LATS2, TAFAZZIN, WWTR1, ACTA1, ACTA2, ACTB, ACTC1, ACTG1, ACTG2, CSNK1A1, KRT1, CSNK1A1L, YWHAQ, STING1, VGLL4, RUNX3, MST1, STK4, STK3, CXCL10, MOB4, MOB1A, SGMS1, MOB1B, APP, SUCLA2, TEAD1, PTPA, AMOT, COL4A5, COL4A3, COL4A4, SCRIB

Caption: Hippo/YAP/TAZ-TEAD signalling pathway. Schematical representation of Hippo signalisation network. Regulation of YAP/TAZ effectors by LATS are represented by the blue arrows, endogenous YAP/TAZ-TEAD inhibitors in green, and Hippo kinases regulators and partners in pink.
